Cldn4 (MGI:MGI:1313314)
Organism: Mus musculus
Type: Gene Ontology causal activity model

Other statements:
- Cldn4 (located in bicellular tight junction (part of chondrocranium cartilage condensation; part of trophoblast cell)) [direct assay: PMID 23610556]
- Cldn4 (located in bicellular tight junction (part of epithelial cell; part of metanephros)) [direct assay: PMID 16520537]
- Cldn4 (located in bicellular tight junction (part of skin)) [direct assay: PMID 15775979]
- Cldn4 (located in plasma membrane (part of skin)) [direct assay: PMID 15775979]